Pathway figure: CMP-Kdo biosynthesis pathway in P. marina
Paper: Genomic and transcriptomic basis of morphological and life cycle diversity in the prasinophyte alga Pseudoscourfieldia marina. Olivier Crépeault, et al. Commun Biol. 2026;9(NA). PMC13213038, F6

Caption: The locus tags of the upregulated UIO007 genes are shown to the right of the enzyme names, together with their associated log2FC values (red rectangles)
